2-oxoisovalerate decarboxylation to isobutanoyl-CoA (PWY-5046)

Organism: Pseudomonas aeruginosa PAO1
Source: PAMDB

Proteins:
probable hydrolase (PA4152); probable dihydrolipoamide acetyltransferase (PA3415); branched-chain alpha-keto acid dehydrogenase (lipoamide component) dihydrolipoamide branched chain transacylase (bkdB, PA2249); dihydrolipoamide dehydrogenase Lpd LPD-GLC, L-factor for glycine oxidation system; dihydrolipoamide dehydrogenase (E3 subunit) (lpd, PA1587); lipoamide dehydrogenase-Val lipoamide dehydrogenase (E3 subunit); Lpd-Val (lpdV, PA2250); dihydrolipoamide dehydrogenase 3 LPD-3 (lpd3, PA4829); 2-oxoisovalerate dehydrogenase (beta subunit) branched-chain alpha-keto acid decarboxylase; 3-methyl-2-oxobutanoate dehydrogenase (bkdA2, PA2248); 2-oxoisovalerate dehydrogenase (alpha subunit) branched-chain alpha-keto acid decarboxylase; 3-methyl-2-oxobutanoate dehydrogenase (lipoamide) (bkdA1, PA2247)

Metabolites:
NAD+; NADH; isobutanoyl-CoA; coenzyme+A; H+; 3-methyl-2-oxobutanoate; CO2